Possible Homo sapiens genes, matched automatically to the figure's text: NOX1, NOX4, FAS, IL1B, PPARA

Caption: Targeting multimodal pathways in NAFLD, nicotinamide suppresses inflammation, oxidative stress, and fibrosis while saroglitazar and curcumin restore antioxidant defenses and lipid homeostasis. (A) Multimodal mechanism of Nicotinamide (NA) in alleviating NAFLD-pathology in a multicellular microtissue model. Induction of fibrosis with free fatty acids (FFAs: palmitic/oleic acid) causes lipid accumulation and cellular stress. This stress triggers three parallel pathogenic pathways: (1) an inflammatory response, releasing cytokines (IL-1β, IL-6, TNF-α); (2) a surge in reactive oxygen species (ROS); and (3) upregulation of the fibrogenic cytokine TGF-β1. These pathways converge to activate HSCs, resulting in the excessive deposition of extracellular matrix (ECM) proteins (Collagen I and α-SMA) and the progression of fibrosis. Treatment with Nicotinamide (NA) simultaneously targets all three pathways. NA reduces the levels of pro-inflammatory cytokines, scavenges ROS to alleviate oxidative stress, and downregulates TGF-β1 expression. By mitigating these key drivers, NA effectively suppresses HSC activation, leading to a significant decrease in ECM production and a promotion of microtissue health and survival. (B) Proposed mechanism of action for saroglitazar and curcumin in ameliorating HFD-induced NAFLD/NASH. Consumption of a High-Fat Diet (HFD) leads to an influx of free fatty acids (FFAs) and hepatic triglyceride accumulation. This promotes mitochondrial β-oxidation and ER stress, resulting in excessive Reactive Oxygen Species (ROS) production. ROS induces oxidative stress, which suppresses Nrf2 activity (reducing antioxidant enzymes like SOD, GPx, and HO-1) and activates the pro-inflammatory ERK1/2 pathway. ERK1/2 activation increases pro-inflammatory cytokines (TNF-α, IL-6, IL-1, TGF-β1) and inhibits PPARα. Concurrently, FFAs activate SREBP1c, which upregulates lipogenic genes (FAS and ACC) and PPARγ, thereby further promoting fat storage. These processes ultimately lead to NAFLD/NASH. Saroglitazar (a PPARα/γ agonist) and curcumin act by activating PPARα and Nrf2 pathways. PPARα activation inhibits SREBP1c, reducing lipogenesis. Nrf2 activation boosts antioxidant defenses, suppresses ERK1/2 and NOX enzymes, and reduces oxidative stress and inflammation. The combined action of these drugs effectively counteracts the key pathological mechanisms of NAFLD
Paper: Precision nutrition for NAFLD: a mechanistic rationale for targeting the cytokine landscape. Amin Ullah, et al. Front Cell Dev Biol. 2026 Apr 01;14(NA). PMC13079653, F4
Pathway figure: Targeting multimodal pathways in NAFLD, nicotinamide suppresses inflammation, oxidative stress, and fibrosis while saroglitazar and curcumin restore antioxidant defenses and lipid homeostasis
